Relations of Homo sapiens GLYATL2 in Comparative Toxicogenomics Database, through Pathway Commons

GLYATL2 is affected by 4,4'-sulfonyldiphenol [PMID 31601247]; acrylamide [PMID 32763439]; all-trans-retinoic acid [PMID 23830798]; benzo[a]pyrene [PMID 27901495]; bis(2-ethylhexyl) phthalate [PMID 31163220]; folic acid [PMID 21867686]; nickel sulfate [PMID 22714537].